RHEA:26237: geranylgeranyl diphosphate diphosphatase

Enzyme classification: EC 3.1.7.5, geranylgeranyl diphosphate diphosphatase
Equation: (2E,6E,10E)-geranylgeranyl diphosphate + H2O = (2E,6E,10E)-geranylgeraniol + diphosphate
Left side:
- (2E,6E,10E)-geranylgeranyl diphosphate [2-trans,6-trans,10-trans-geranylgeranyl diphosphate(3−)]: CHEBI:58756; formula C20H33O7P2, charge -3; SMILES CC(C)=CCC/C(C)=C/CC/C(C)=C/CC/C(C)=C/COP(=O)([O-])OP(=O)([O-])[O-]
- H2O [water]: CHEBI:15377; formula H2O, charge 0; SMILES O
Right side:
- (2E,6E,10E)-geranylgeraniol [(E,E,E)-geranylgeraniol]: CHEBI:46762; formula C20H34O, charge 0; SMILES CC(C)=CCC/C(C)=C/CC/C(C)=C/CC/C(C)=C/CO
- diphosphate [diphosphate(3−)]: CHEBI:33019; formula HO7P2, charge -3; SMILES O=P([O-])([O-])OP(=O)([O-])O
Reaction SMILES (left to right): CC(C)=CCC/C(C)=C/CC/C(C)=C/CC/C(C)=C/COP(=O)([O-])OP(=O)([O-])[O-].[H]O[H]>>CC(C)=CCC/C(C)=C/CC/C(C)=C/CC/C(C)=C/CO.O=P([O-])([O-])OP(=O)([O-])O
Status: approved, chemically balanced.
Cross-references: MetaCyc RXN-10627; KEGG R08993

Literature: PMID:16445953
